Capuani2015 - Human Core Catabolic Network (BioModels MODEL1506170000): Reactions with no subsystem
Organism: Homo sapiens
3 reactions.

reaction | equation | compartment | EC | gene rule | PMID
fad regeneration | Ubiquinone-10 + FADH2 → FAD + Ubiquinol-10 | model | - | - | -
reduction of superoxyde anion | NADPH + 2 Superoxide anion + 3 H+ → NADP+ + 2 H2O | model | - | - | -
ATP consumption, ATP hydrolysis | ATP + H2O → ADP + Phosphate + H+ | model | - | - | -